L-asparagine biosynthesis II (MetaCyc pathway; reactions matched in BKMS-react)

- no enzyme assigned; aspartate-ammonia ligase (EC 6.3.1.1) [Escherichia coli K-12 asnA]; asparagine synthase (glutamine-hydrolysing) (EC 6.3.5.4) [Homo sapiens ASNS; Mus musculus Asns; Saccharomyces cerevisiae S288C ASN1, ASN2; Escherichia coli K-12 asnB; Arabidopsis thaliana ASN1, ASN2, ASN3; Bacillus subtilis subsp. subtilis str. 168 asnB, asnH, asnO]: ATP + L-aspartate + NH3 = AMP + diphosphate + L-asparagine
   note: second step of multi-step reaction (ec 6.3.5.4, see R00578, R00256+R00483); natural substrates, multi-step reaction
   ids: KEGG R00483; MetaCyc ASNSYNA-RXN,RXN-22734; BRENDA BR93
Gene names in square brackets are Swiss-Prot proteins with that EC number.